A KEGG ortholog group

Functional classification
* KEGG Orthology (KO) > Brite Hierarchies > Protein families: genetic information processing > Spliceosome
* Spliceosome > Other splicing related proteins > Proteins involved in snRNP biogenesis > Integrator complex

The ortholog described above: integrator complex subunit 12
KEGG ortholog K13149
Symbol: INTS12

Genes in model organisms
* Homo sapiens (human): INTS12
* Mus musculus (house mouse): Ints12
* Drosophila melanogaster (fruit fly): IntS12
* Rattus norvegicus (rat): Ints12
* Danio rerio (zebrafish): ints12

References
* Obeidat M et al. GSTCD and INTS12 regulation and expression in the human lung. PLoS One 8:e74630 (2013) doi:10.1371/journal.pone.0074630
